Glycine biosynthesis in Acetobacter tropicalis
Subsystem of Ankrah2021 - Genome scale metabolic model of Drosophila gut microbe Acetobacter tropicalis (BioModels MODEL2002040004), a genome-scale metabolic model of Acetobacter tropicalis. It holds 1 reaction and 1 gene.

reaction | equation | compartment | EC | gene rule | PMID
Glycine hydroxymethyltransferase, reversible | L-Serine + 5,6,7,8-Tetrahydrofolate <=> Glycine + H2O + 5,10-Methylenetetrahydrofolate | cytoplasm | 2.1.2.1 | AtDm6_2083 | -